Pathway figure: Cell extrinsic recognition of infected cells
Paper: Regulation of adaptive immunity by the innate immune system. Akiko Iwasaki, et al. Science. ;327(5963):291-295. PMC3645875, F3
Candidate Homo sapiens genes, from OCR of the figure and alias matching: ADM, YME1L1, RIGI, IFIH1, HLA-C

Caption: Cell extrinsic recognition of infected cells. A virally-infected non-antigen presenting cells recognizes pathogen-associated molecular patterns (PAMP) (blue lines indicate viral nucleic acids) within the cytosol via the RIG-I-like receptors (RLRs), leading to secretion of type I interferons (IFNs) and other factors that activate dendritic cells. Infected dead cells are taken up by non-infected dendritic cells and viral PAMPs (blue) are recognized through endosomal Toll like receptors (TLRs). Viral antigens (red) are processed and presented on major histocompatability (MHC) class II (via the conventional endosomal pathway) or MHC class I (via cross-presentation). TLR signaling leads to the induction of costimulatory molecules and cytokines necessary for activation and differentiation of T lymphocytes.
